Pathway figure: Proposed paracrine and juxtracrine actions of the oviductal cells-derived extracellular vesicles (OC-EVs) on the oocyte, sperms, embryos, and the oviduct cells
Paper: Comprehensive Proteomics Analysis of In Vitro Canine Oviductal Cell-Derived Extracellular Vesicles. Seok Hee Lee, et al. Animals (Basel). 2021 Feb;11(2):573. PMC7926305, F6
Automatic matches of the figure's words to Mus musculus gene names (unchecked): pk, Gapdh, Apk, ras

Caption: The proposed paracrine and juxtracrine actions of the oviductal cells-derived extracellular vesicles (OC-EVs) on the oocyte, sperms, embryos, and the oviduct cells. OC-EVs can mediate cargo transfer to the cells, such as the MAPK/ERK pathway, actin, and cofilin, for oocyte maturation and meiosis. Metabolic enzymes such as protein kinase (PK) and GAPDH can affect sperm metabolism as well. Moreover, some other proteins such as HSP90 and endoplasmic reticulum-related proteins can affect early preimplantation embryo development.
